Pathway figure: Proanthocyanidins regulate ovarian oxidative stress in mice with POF through the SESTRIN2-NRF2 pathway
Paper: Proanthocyanidins protects 3-NPA-induced ovarian function decline by activating SESTRIN2-NRF2-mediated oxidative stress in mice. Yupei Huang, et al. Sci Rep. 2024;14(NA). PMC11514188, F7
Automatic matches of the figure's words to Homo sapiens gene names (unchecked): DIAPH2, FMR1, POF1B, PCNA, GABPA, NFE2L2, KEAP1, SOD1, SOD2, SOD3, CNTN3

Caption: Proanthocyanidins regulate ovarian oxidative stress in mice with POF through the SESTRIN2-NRF2 pathway. 3-NPA induces excessive accumulation of ROS, which impairs mitochondrial function and eventually leads to POF. On the one hand, PCs directly remove ROS; on the other hand, they activate SESTRIN2 and then promote NRF2 and Keap1 separation and entry into the nucleus. In the nucleus, NRF2 promotes the expression of a variety of cytoprotective genes, which in turn cleans excessive ROS, protects mitochondrial function, and protects ovarian function
